Text mining of the figure suggests these Homo sapiens genes: MAPKAP1, AKT1, AKT2, MLST8, AKT3, MTOR, RICTOR

Caption: Summary of the proposed role of Polγ in prosurvival autophagy. Schematic diagram of the impact of Polγ deficiency and subsequent loss of enzymatic activity on the mTORC2/AKT pathway during prosurvival autophagy
Paper: DNA polymerase gamma (Polγ) deficiency triggers a selective mTORC2 prosurvival autophagy response via mitochondria-mediated ROS signaling. Sanjit K. Dhar, et al. Oncogene. 2018;37(48):6225-6242. PMC6265263, F8
Pathway figure: Summary of the proposed role of PolG in prosurvival autophagy
